# arginine N-succinyltransferase
EC 2.3.1.109
Class: Transferases > Acyltransferases > Transferring groups other than aminoacyl groups
Systematic name: succinyl-CoA:L-arginine N2-succinyltransferase
Also called: arginine succinyltransferase; AstA; arginine and ornithine N2-succinyltransferase; AOST; AST (ambiguous); succinyl-CoA:L-arginine 2-N-succinyltransferase

Reaction:
succinyl-CoA + L-arginine = CoA + N2-succinyl-L-arginine

Reactions in KEGG:
Succinyl-CoA + L-Arginine <=> CoA + N2-Succinyl-L-arginine (R00832)

Substrates:
succinyl-CoA; L-arginine

Products:
CoA; N2-succinyl-L-arginine

Pathways:
Arginine and proline metabolism (map00330)
Metabolic pathways (map01100)

Comment:
Also acts on L-ornithine. This is the first enzyme in the arginine succinyltransferase (AST) pathway for the catabolism of arginine [1]. This pathway converts the carbon skeleton of arginine into glutamate, with the concomitant production of ammonia and conversion of succinyl-CoA into succinate and CoA. The five enzymes involved in this pathway are EC 2.3.1.109 (arginine N-succinyltransferase), EC 3.5.3.23 (N-succinylarginine dihydrolase), EC 2.6.1.81 (succinylornithine transaminase), EC 1.2.1.71 (succinylglutamate-semialdehyde dehydrogenase) and EC 3.5.1.96 (succinylglutamate desuccinylase) [2,6].

Orthologs:
arginine N-succinyltransferase (astA, K00673): E. coli astA

History:
EC 2.3.1.109 created 1989, modified 2006

References:
Vander Wauven C et al. N2-succinylornithine in ornithine catabolism of Pseudomonas aeruginosa. Arch Microbiol 150:400-4 (1988) PMID:3144259
Vander Wauven C and Stalon V. Occurrence of succinyl derivatives in the catabolism of arginine in Pseudomonas cepacia. J Bacteriol 164:882-6 (1985) PMID:2865249
Tricot C et al. Purification and properties of a succinyltransferase from Pseudomonas aeruginosa specific for both arginine and ornithine. Eur J Biochem 224:853-61 (1994) PMID:7523119
Itoh Y. Cloning and characterization of the aru genes encoding enzymes of the catabolic arginine succinyltransferase pathway in Pseudomonas aeruginosa. J Bacteriol 179:7280-90 (1997) PMID:9393691
Schneider BL et al. Arginine catabolism and the arginine succinyltransferase pathway in Escherichia coli. J Bacteriol 180:4278-86 (1998) PMID:9696779
Cunin R et al. Biosynthesis and metabolism of arginine in bacteria. Microbiol Rev 50:314-52 (1986) PMID:3534538
Biosynthesis and metabolism of arginine in bacteria. Microbiol Rev 51:178 (1987) PMID:16350242
